CHSY1 (Homo sapiens): relations recorded in KEGG
The pairs below are inferred automatically from reactions and complexes. Any citations are for those, not for the pair itself.

CHSY1 catalyses a step that follows the step catalysed by B3GLCT; B4GALT5; ENTPD3; EXTL3; GBGT1; GCNT3; GCNT4; GXYLT1; GYS2; LFNG; MGAT5B; OGT; PLOD3; PNPT1; POGLUT1; POMGNT1.
CHSY1 catalyses a step that precedes the step catalysed by AK3; B3GLCT; ENTPD3; ENTPD5; EXTL3; GBGT1; GCNT3; GCNT4; GXYLT1; LFNG; MGAT5B; OGT; PLOD3; PNPT1; POGLUT1; POMGNT1.